Category: Joubert syndrome with Jeune asphyxiating thoracic dystrophy
Organism: Homo sapiens
Source: DisGeNet, disease

Members (2):
- CSPP1, KIAA0586